A KEGG ortholog group

[Reactions catalysed]
* 4-Hydroxyphenacyl alcohol + Oxygen <=> 4-Hydroxybenzoate + Formate (R01305)

[Pathways]
* Bisphenol degradation (map00363)
* Microbial metabolism in diverse environments (map01120)

[Functional classification]
* Enzymes > 1. Oxidoreductases > 1.13  Acting on single donors with incorporation of molecular oxygen (oxygenases) > 1.13.11  With incorporation of two atoms of oxygen > 1.13.11.41  this ortholog

Name of this ortholog: 2,4'-dihydroxyacetophenone dioxygenase
KEGG ortholog K05913
Symbol: dad
EC: 1.13.11.41

[Genes in model organisms]
* Pseudomonas aeruginosa PAO1: PA4095

[Cross-references]
* GO: 0047073

[References]
* Hopper DJ and Kaderbhai MA. 2,4'-Dihydroxyacetophenone dioxygenase (EC 1.13.11.41) from Alcaligenes sp. 4HAP: a novel enzyme with an atypical dioxygenase sequence. Biochem J 344 Pt 2:397-402 (1999)
